MNXR130486: reaction in the MetaNetX namespace

Reaction: IFNRJ2_activated (MNXM162758) + STAT1_activated (MNXM162998) = IFNRJ2_activatedSTAT1_activated (MNXM167974)
Not balanced or not checked.
Compounds:
- IFNRJ2_activated (MNXM162758; sabiorkM:26542)
- STAT1_activated (MNXM162998; sabiorkM:26519)
- IFNRJ2_activatedSTAT1_activated (MNXM167974; sabiorkM:26543)

The same reaction in each source database:
- SABIO-RK 11408: STAT1_activated + IFNRJ2_activated = IFNRJ2_activatedSTAT1_activated
